Dextran Sulfate (part 11 of 16)
Mus musculus, Comparative Toxicogenomics Database, MeSH D016264

- [titanium dioxide co-treated with Azoxymethane co-treated with Dextran Sulfate] results in decreased expression of PPY mRNA (PMID 29950665)
- biochanin A inhibits the reaction [Dextran Sulfate results in decreased phosphorylation of PRKAA1 protein] (PMID 38648921)
- evodiamine inhibits the reaction [Dextran Sulfate results in decreased expression of PRKAA2 protein] (PMID 35362542)
- [titanium dioxide co-treated with Azoxymethane co-treated with Dextran Sulfate] results in decreased expression of PRKACB mRNA (PMID 29950665)
- [titanium dioxide co-treated with Azoxymethane co-treated with Dextran Sulfate] results in increased expression of PRKAG2 mRNA (PMID 29950665)
- [titanium dioxide co-treated with Azoxymethane co-treated with Dextran Sulfate] results in increased expression of PRKCA mRNA (PMID 29950665)
- [titanium dioxide co-treated with Azoxymethane co-treated with Dextran Sulfate] results in decreased expression of PRKCB mRNA (PMID 29950665)
- [titanium dioxide co-treated with Azoxymethane co-treated with Dextran Sulfate] results in decreased expression of PRKCQ mRNA (PMID 29950665)
- evodiamine inhibits the reaction [Dextran Sulfate results in increased expression of PRKG1 protein] (PMID 35362542)
- [titanium dioxide co-treated with Azoxymethane co-treated with Dextran Sulfate] results in increased expression of PRKG2 mRNA (PMID 29950665)
- [titanium dioxide co-treated with Azoxymethane co-treated with Dextran Sulfate] results in decreased expression of PRL3B1 mRNA (PMID 29950665)
- [titanium dioxide co-treated with Azoxymethane co-treated with Dextran Sulfate] results in decreased expression of PRL3D1 mRNA (PMID 29950665)
- [titanium dioxide co-treated with Azoxymethane co-treated with Dextran Sulfate] results in increased expression of PRL6A1 mRNA (PMID 29950665)
- [titanium dioxide co-treated with Azoxymethane co-treated with Dextran Sulfate] results in increased expression of PRLR mRNA (PMID 29950665)
- [titanium dioxide co-treated with Azoxymethane co-treated with Dextran Sulfate] results in increased expression of PROC mRNA (PMID 29950665)
- evodiamine inhibits the reaction [Dextran Sulfate results in increased expression of PRORSD1 protein] (PMID 35362542)
- [titanium dioxide co-treated with Azoxymethane co-treated with Dextran Sulfate] results in decreased expression of PROS1 mRNA (PMID 29950665)
- [Benzo(a)pyrene co-treated with Dextran Sulfate] results in increased expression of PROX1 mRNA (PMID 26271895)
- evodiamine inhibits the reaction [Dextran Sulfate results in decreased expression of PRPF4 protein] (PMID 35362542)
- Erianin inhibits the reaction [Dextran Sulfate results in decreased expression of PRRC1 protein] (PMID 32272095)
- [Benzo(a)pyrene co-treated with Dextran Sulfate] results in increased expression of PRRC2C mRNA (PMID 26271895)
- [titanium dioxide co-treated with Azoxymethane co-treated with Dextran Sulfate] results in decreased expression of PRSS2 mRNA (PMID 29950665)
- [titanium dioxide co-treated with Azoxymethane co-treated with Dextran Sulfate] results in decreased expression of PRSS3 mRNA (PMID 29950665)
- [titanium dioxide co-treated with Azoxymethane co-treated with Dextran Sulfate] results in decreased expression of PRXL2B mRNA (PMID 29950665)
- [titanium dioxide co-treated with Azoxymethane co-treated with Dextran Sulfate] results in increased expression of PSEN1 mRNA (PMID 29950665)
- [titanium dioxide co-treated with Azoxymethane co-treated with Dextran Sulfate] results in decreased expression of PSTPIP1 mRNA (PMID 29950665)
- [titanium dioxide co-treated with Azoxymethane co-treated with Dextran Sulfate] results in decreased expression of PTAFR mRNA (PMID 29950665)
- [titanium dioxide co-treated with Azoxymethane co-treated with Dextran Sulfate] results in decreased expression of PTGDR2 mRNA (PMID 29950665)
- Fatty Acids, Omega-3 inhibits the reaction [Dextran Sulfate results in increased expression of PTGDS protein] (PMID 30489199)
- [titanium dioxide co-treated with Azoxymethane co-treated with Dextran Sulfate] results in decreased expression of PTGDS mRNA (PMID 29950665)
- [titanium dioxide co-treated with Azoxymethane co-treated with Dextran Sulfate] results in decreased expression of PTGER2 mRNA (PMID 29950665)
- [titanium dioxide co-treated with Azoxymethane co-treated with Dextran Sulfate] results in increased expression of PTGER3 mRNA (PMID 29950665)
- [titanium dioxide co-treated with Azoxymethane co-treated with Dextran Sulfate] results in decreased expression of PTGER4 mRNA (PMID 29950665)
- 7-hydroxyl-1-methylindole-3-acetonitrile inhibits the reaction [Dextran Sulfate results in increased expression of PTGES protein] (PMID 36543318)
- Fatty Acids, Omega-3 inhibits the reaction [Dextran Sulfate results in increased expression of PTGES protein] (PMID 30489199)
- Mesalamine inhibits the reaction [Dextran Sulfate results in increased expression of PTGES protein] (PMID 36543318)
- Resveratrol inhibits the reaction [Dextran Sulfate results in increased expression of PTGES protein] (PMID 20132809)
- [titanium dioxide co-treated with Azoxymethane co-treated with Dextran Sulfate] results in decreased expression of PTGES mRNA (PMID 29950665)
- [titanium dioxide co-treated with Azoxymethane co-treated with Dextran Sulfate] results in decreased expression of PTGFR mRNA (PMID 29950665)
- [titanium dioxide co-treated with Azoxymethane co-treated with Dextran Sulfate] results in decreased expression of PTGIR mRNA (PMID 29950665)
- [titanium dioxide co-treated with Azoxymethane co-treated with Dextran Sulfate] results in decreased expression of PTGIS mRNA (PMID 29950665)
- [titanium dioxide co-treated with Azoxymethane co-treated with Dextran Sulfate] results in decreased expression of PTGR1 mRNA (PMID 29950665)
- [2-amino-1-methyl-6-phenylimidazo(4,5-b)pyridine co-treated with Dextran Sulfate] results in increased expression of PTGS2 protein (PMID 15459021)
- apigenin-6,8-di-C-glycopyranoside inhibits the reaction [Dextran Sulfate results in increased expression of PTGS2 protein] (PMID 30972795)
- [Azoxymethane co-treated with Dextran Sulfate] results in increased expression of PTGS2 mRNA (PMID 17438113, 25026504, 39547268)
- [Azoxymethane co-treated with Dextran Sulfate] results in increased expression of PTGS2 protein (PMID 25026504, 39547268)
- Butylated Hydroxyanisole inhibits the reaction [Dextran Sulfate results in increased expression of PTGS2 protein] (PMID 30844440)
- Dexamethasone inhibits the reaction [Dextran Sulfate results in increased expression of PTGS2 mRNA] (PMID 25448682)
- dihydrotanshinone I inhibits the reaction [Dextran Sulfate results in increased expression of PTGS2 protein] (PMID 29496522)
- Fatty Acids, Omega-3 inhibits the reaction [Dextran Sulfate results in increased expression of PTGS2 protein] (PMID 30489199)
- fraxinellone inhibits the reaction [Dextran Sulfate results in increased expression of PTGS2 mRNA] (PMID 25448682)
- geraniol inhibits the reaction [Dextran Sulfate results in increased expression of PTGS2 mRNA] (PMID 26973525)
- geraniol inhibits the reaction [Dextran Sulfate results in increased expression of PTGS2 protein] (PMID 26190278)
- isoliquiritigenin inhibits the reaction [[Azoxymethane co-treated with Dextran Sulfate] results in increased expression of PTGS2 mRNA] (PMID 25026504)
- isoliquiritigenin inhibits the reaction [[Azoxymethane co-treated with Dextran Sulfate] results in increased expression of PTGS2 protein] (PMID 25026504)
- Mesalamine inhibits the reaction [[Azoxymethane co-treated with Dextran Sulfate] results in increased expression of PTGS2 mRNA] (PMID 39547268)
- Mesalamine inhibits the reaction [[Azoxymethane co-treated with Dextran Sulfate] results in increased expression of PTGS2 protein] (PMID 39547268)
- monotropein inhibits the reaction [Dextran Sulfate results in increased expression of PTGS2 protein] (PMID 23261679)
- neohesperidin inhibits the reaction [[Azoxymethane co-treated with Dextran Sulfate] results in increased expression of PTGS2 mRNA] (PMID 39547268)
- neohesperidin inhibits the reaction [[Azoxymethane co-treated with Dextran Sulfate] results in increased expression of PTGS2 protein] (PMID 39547268)
- notoginsenoside R1 inhibits the reaction [Dextran Sulfate results in increased expression of PTGS2 mRNA] (PMID 25472953)
- Plant Extracts inhibits the reaction [Dextran Sulfate results in increased expression of PTGS2 protein] (PMID 26631293)
- Qingdai compound inhibits the reaction [Dextran Sulfate results in increased expression of PTGS2 mRNA] (PMID 32033881)
- Resveratrol inhibits the reaction [Dextran Sulfate results in increased expression of PTGS2 mRNA] (PMID 19940103, 38437956)
- Resveratrol inhibits the reaction [Dextran Sulfate results in increased expression of PTGS2 protein] (PMID 20132809, 30844440)
- Rutin inhibits the reaction [Dextran Sulfate results in increased expression of PTGS2 mRNA] (PMID 15652231)
- Sulfasalazine inhibits the reaction [Dextran Sulfate results in increased expression of PTGS2 protein] (PMID 30972795)
- thiamet G promotes the reaction [Dextran Sulfate results in increased expression of PTGS2 mRNA] (PMID 38437956)
- thiamet G promotes the reaction [Dextran Sulfate results in increased expression of PTGS2 protein] (PMID 38437956)
- [titanium dioxide co-treated with Azoxymethane co-treated with Dextran Sulfate] results in decreased expression of PTGS2 mRNA (PMID 29950665)
- tussilagone inhibits the reaction [Dextran Sulfate results in increased expression of PTGS2 mRNA] (PMID 30142311)
- tussilagone inhibits the reaction [Dextran Sulfate results in increased expression of PTGS2 protein] (PMID 30142311)
- [titanium dioxide co-treated with Azoxymethane co-treated with Dextran Sulfate] results in decreased expression of PTH1R mRNA (PMID 29950665)
- [titanium dioxide co-treated with Azoxymethane co-treated with Dextran Sulfate] results in decreased expression of PTHLH mRNA (PMID 29950665)
- [titanium dioxide co-treated with Azoxymethane co-treated with Dextran Sulfate] results in increased expression of PTPRU mRNA (PMID 29950665)
- [Dextran Sulfate co-treated with Zearalenone] results in increased expression of PYCARD mRNA (PMID 30270565)
- [Dextran Sulfate co-treated with Zearalenone] results in increased expression of PYCARD protein (PMID 30270565)
- [Streptozocin co-treated with Dextran Sulfate] results in increased expression of PYCARD protein (PMID 34964214)
- Zearalenone inhibits the reaction [Dextran Sulfate results in increased expression of PYCARD mRNA] (PMID 30270565)
- Zearalenone inhibits the reaction [Dextran Sulfate results in increased expression of PYCARD protein] (PMID 30270565)
- [Dextran Sulfate co-treated with bisphenol A] results in decreased expression of PYGB protein (PMID 35999755)
- [titanium dioxide co-treated with Azoxymethane co-treated with Dextran Sulfate] results in decreased expression of PYY mRNA (PMID 29950665)
- Erianin inhibits the reaction [Dextran Sulfate results in decreased expression of RAB1B protein] (PMID 32272095)
- evodiamine inhibits the reaction [Dextran Sulfate results in increased expression of RAB1B protein] (PMID 35362542)
- [Dextran Sulfate co-treated with bisphenol A] results in decreased expression of RAB21 protein (PMID 35999755)
- Erianin inhibits the reaction [Dextran Sulfate results in decreased expression of RAB27A protein] (PMID 32272095)
- [Dextran Sulfate co-treated with bisphenol A] results in decreased expression of RAB27B protein (PMID 35999755)
- [titanium dioxide co-treated with Azoxymethane co-treated with Dextran Sulfate] results in increased expression of RAB27B mRNA (PMID 29950665)
- evodiamine inhibits the reaction [Dextran Sulfate results in decreased expression of RAB32 protein] (PMID 35362542)
- [Dextran Sulfate co-treated with bisphenol A] results in decreased expression of RAB39B protein (PMID 35999755)
- evodiamine inhibits the reaction [Dextran Sulfate results in decreased expression of RAB4B protein] (PMID 35362542)
- celastrol inhibits the reaction [[Dextran Sulfate co-treated with Azoxymethane] results in increased expression of RAC3 mRNA] (PMID 31715269)
- [Dextran Sulfate co-treated with Azoxymethane] results in increased expression of RAC3 mRNA (PMID 31715269)
- [titanium dioxide co-treated with Azoxymethane co-treated with Dextran Sulfate] results in decreased expression of RAMP1 mRNA (PMID 29950665)
- [titanium dioxide co-treated with Azoxymethane co-treated with Dextran Sulfate] results in decreased expression of RAMP2 mRNA (PMID 29950665)
- [titanium dioxide co-treated with Azoxymethane co-treated with Dextran Sulfate] results in decreased expression of RAMP3 mRNA (PMID 29950665)
- evodiamine inhibits the reaction [Dextran Sulfate results in increased expression of RANBP3 protein] (PMID 35362542)
- [titanium dioxide co-treated with Azoxymethane co-treated with Dextran Sulfate] results in decreased expression of RAPGEF4 mRNA (PMID 29950665)
- [titanium dioxide co-treated with Azoxymethane co-treated with Dextran Sulfate] results in decreased expression of RARG mRNA (PMID 29950665)
- [titanium dioxide co-treated with Azoxymethane co-treated with Dextran Sulfate] results in decreased expression of RASGRP3 mRNA (PMID 29950665)
- RASSF1 gene mutant form results in increased susceptibility to Dextran Sulfate (PMID 24146755)
- [RASSF1 gene mutant form results in increased susceptibility to Dextran Sulfate] which results in decreased activity of STK4 protein (PMID 24146755)
- [RASSF1 gene mutant form results in increased susceptibility to Dextran Sulfate] which results in increased phosphorylation of and affects the localization of YAP1 protein (PMID 24146755)
- evodiamine inhibits the reaction [Dextran Sulfate results in increased expression of RBM47 protein] (PMID 35362542)
- [Dextran Sulfate co-treated with bisphenol A] results in decreased expression of RBP4 protein (PMID 35999755)
- evodiamine inhibits the reaction [Dextran Sulfate results in decreased expression of RBPMS protein] (PMID 35362542)
- evodiamine inhibits the reaction [Dextran Sulfate results in decreased expression of RCN3 protein] (PMID 35362542)
- Erianin inhibits the reaction [Dextran Sulfate results in decreased expression of RDX protein] (PMID 32272095)
- [Dextran Sulfate co-treated with bisphenol A] results in increased expression of REG1 protein (PMID 35999755)
- 17-hydroxy-4,7,10,13,15,19-docosahexaenoic acid inhibits the reaction [Dextran Sulfate results in increased activity of RELA protein] (PMID 21724996)
- 7,14-dihydroxydocosa-4,8,10,12,16,19-hexaenoic acid inhibits the reaction [Dextran Sulfate results in increased phosphorylation of RELA protein] (PMID 24038091)
- 7-hydroxyl-1-methylindole-3-acetonitrile inhibits the reaction [Dextran Sulfate results in increased phosphorylation of RELA protein] (PMID 36543318)
- apigenin-6,8-di-C-glycopyranoside inhibits the reaction [Dextran Sulfate results in increased expression of RELA protein] (PMID 30972795)
- asperuloside inhibits the reaction [Dextran Sulfate results in increased phosphorylation of RELA protein] (PMID 33974900)
- Aspirin inhibits the reaction [[Azoxymethane co-treated with Dextran Sulfate] affects the localization of and results in increased phosphorylation of RELA protein] (PMID 25449198)
- [Azoxymethane co-treated with Dextran Sulfate] affects the localization of and results in increased phosphorylation of RELA protein (PMID 25449198)
- [Azoxymethane co-treated with Dextran Sulfate] results in increased expression of RELA protein (PMID 34273909)
- [Azoxymethane co-treated with Dextran Sulfate] results in increased phosphorylation of RELA protein (PMID 39547268)
- biochanin A inhibits the reaction [Dextran Sulfate results in increased phosphorylation of RELA protein] (PMID 38764152)
- Camptothecin inhibits the reaction [[Azoxymethane co-treated with Dextran Sulfate] affects the localization of and results in increased phosphorylation of RELA protein] (PMID 25449198)
- Cholecalciferol inhibits the reaction [Dextran Sulfate results in increased phosphorylation of RELA protein] (PMID 33974900)
- Dextran Sulfate results in decreased expression of and results in increased phosphorylation of RELA protein (PMID 32272095)
- Dextran Sulfate results in increased activity of and results in increased phosphorylation of RELA protein (PMID 26631293)
- Dextran Sulfate results in increased expression of and affects the localization of and results in increased activity of RELA protein (PMID 26190278)
- Dextran Sulfate results in increased expression of and affects the localization of RELA protein (PMID 33130971)
- Dextran Sulfate results in increased phosphorylation of and affects the localization of RELA protein (PMID 37385329)
- Erianin inhibits the reaction [Dextran Sulfate results in decreased expression of and results in increased phosphorylation of RELA protein] (PMID 32272095)
- evodiamine inhibits the reaction [Dextran Sulfate results in increased phosphorylation of RELA protein] (PMID 35362542)
- flavokawain B inhibits the reaction [Dextran Sulfate results in increased phosphorylation of RELA protein] (PMID 38583725)
- formononetin inhibits the reaction [Dextran Sulfate results in increased localization of RELA protein] (PMID 39855309)
- geraniol inhibits the reaction [Dextran Sulfate results in increased expression of and affects the localization of and results in increased activity of RELA protein] (PMID 26190278)
- GW 506033X inhibits the reaction [Dextran Sulfate results in increased phosphorylation of RELA protein] (PMID 27920257)
- ligustilide inhibits the reaction [Dextran Sulfate results in increased expression of and affects the localization of RELA protein] (PMID 33130971)
- Mesalamine inhibits the reaction [[Azoxymethane co-treated with Dextran Sulfate] results in increased phosphorylation of RELA protein] (PMID 39547268)
- Mesalamine inhibits the reaction [Dextran Sulfate results in increased phosphorylation of RELA protein] (PMID 36543318)
- monotropein inhibits the reaction [Dextran Sulfate affects the localization of RELA protein] (PMID 23261679)
- neohesperidin inhibits the reaction [[Azoxymethane co-treated with Dextran Sulfate] results in increased phosphorylation of RELA protein] (PMID 39547268)
- notoginsenoside R1 inhibits the reaction [Dextran Sulfate results in increased expression of RELA protein modified form] (PMID 25472953)
- nuciferine inhibits the reaction [Dextran Sulfate results in increased phosphorylation of RELA protein] (PMID 36577154)
- Plant Extracts inhibits the reaction [[Azoxymethane co-treated with Dextran Sulfate] affects the localization of and results in increased phosphorylation of RELA protein] (PMID 25449198)
- Plant Extracts inhibits the reaction [Dextran Sulfate results in increased activity of and results in increased phosphorylation of RELA protein] (PMID 26631293)
- resolvin D1 inhibits the reaction [Dextran Sulfate results in increased activity of RELA protein] (PMID 21724996)
- resolvin D2 inhibits the reaction [Dextran Sulfate results in increased activity of RELA protein] (PMID 21724996)
- [Streptozocin co-treated with Dextran Sulfate] results in increased phosphorylation of RELA protein (PMID 34964214)
- Sulfasalazine inhibits the reaction [Dextran Sulfate results in increased expression of RELA protein] (PMID 30972795)
- Sulfasalazine inhibits the reaction [Dextran Sulfate results in increased phosphorylation of RELA protein] (PMID 32272095, 35362542, 38764152)
- tussilagone inhibits the reaction [Dextran Sulfate results in increased expression of RELA protein] (PMID 30142311)
- [titanium dioxide co-treated with Azoxymethane co-treated with Dextran Sulfate] results in decreased expression of RENBP mRNA (PMID 29950665)
- evodiamine inhibits the reaction [Dextran Sulfate results in increased expression of RER1 protein] (PMID 35362542)
- [Dextran Sulfate co-treated with bisphenol A] results in increased expression of RETNLG protein (PMID 35999755)
- [titanium dioxide co-treated with Azoxymethane co-treated with Dextran Sulfate] results in increased expression of RETSAT mRNA (PMID 29950665)
- evodiamine inhibits the reaction [Dextran Sulfate results in increased expression of REXO2 protein] (PMID 35362542)
- [titanium dioxide co-treated with Azoxymethane co-treated with Dextran Sulfate] results in decreased expression of RGR mRNA (PMID 29950665)
- evodiamine inhibits the reaction [Dextran Sulfate results in decreased expression of RGS10 protein] (PMID 35362542)
- [titanium dioxide co-treated with Azoxymethane co-treated with Dextran Sulfate] results in decreased expression of RGS19 mRNA (PMID 29950665)
- [titanium dioxide co-treated with Azoxymethane co-treated with Dextran Sulfate] results in decreased expression of RGS7 mRNA (PMID 29950665)
- [titanium dioxide co-treated with Azoxymethane co-treated with Dextran Sulfate] results in increased expression of RHBG mRNA (PMID 29950665)
- [titanium dioxide co-treated with Azoxymethane co-treated with Dextran Sulfate] results in decreased expression of RHOJ mRNA (PMID 29950665)
- dihydrotanshinone I inhibits the reaction [Dextran Sulfate results in increased expression of RIPK1 protein] (PMID 29496522)
- dihydrotanshinone I inhibits the reaction [Dextran Sulfate results in increased expression of RIPK3 protein] (PMID 29496522)
- evodiamine inhibits the reaction [Dextran Sulfate results in decreased expression of RNASEL protein] (PMID 35362542)
- Chlorpyrifos inhibits the reaction [Dextran Sulfate results in increased expression of RORC mRNA alternative form] (PMID 31807802)
- Qingdai compound inhibits the reaction [Dextran Sulfate results in increased expression of RORC mRNA] (PMID 31737179)
- Erianin inhibits the reaction [Dextran Sulfate results in decreased expression of RPS15 protein] (PMID 32272095)
- evodiamine inhibits the reaction [Dextran Sulfate results in increased expression of RPS15 protein] (PMID 35362542)
- Erianin inhibits the reaction [Dextran Sulfate results in decreased expression of RPS15A protein] (PMID 32272095)
- evodiamine inhibits the reaction [Dextran Sulfate results in decreased expression of RPS21 protein] (PMID 35362542)
- 2-methyl-2H-pyrazole-3-carboxylic acid (2-methyl-4-o-tolylazophenyl)amide inhibits the reaction [alpinetin inhibits the reaction [Dextran Sulfate results in increased phosphorylation of RPS6 protein]] (PMID 31676321)
- alpinetin inhibits the reaction [Dextran Sulfate results in increased phosphorylation of RPS6 protein] (PMID 31676321)
- [Azoxymethane co-treated with Dextran Sulfate] results in increased phosphorylation of RPS6 protein (PMID 19931517)
- 2-methyl-2H-pyrazole-3-carboxylic acid (2-methyl-4-o-tolylazophenyl)amide inhibits the reaction [alpinetin inhibits the reaction [Dextran Sulfate results in increased phosphorylation of RPS6KB1 protein]] (PMID 31676321)
- alpinetin inhibits the reaction [Dextran Sulfate results in increased phosphorylation of RPS6KB1 protein] (PMID 31676321)
- Nicotine promotes the reaction [Dextran Sulfate results in decreased phosphorylation of RPS6KB1 protein] (PMID 31926917)
- Erianin inhibits the reaction [Dextran Sulfate results in decreased expression of RRAS2 protein] (PMID 32272095)
- [titanium dioxide co-treated with Azoxymethane co-treated with Dextran Sulfate] results in decreased expression of RXFP1 mRNA (PMID 29950665)
- [titanium dioxide co-treated with Azoxymethane co-treated with Dextran Sulfate] results in decreased expression of RXFP4 mRNA (PMID 29950665)
- [titanium dioxide co-treated with Azoxymethane co-treated with Dextran Sulfate] results in increased expression of RXRA mRNA (PMID 29950665)
- [titanium dioxide co-treated with Azoxymethane co-treated with Dextran Sulfate] results in decreased expression of RYR1 mRNA (PMID 29950665)
- Erianin inhibits the reaction [Dextran Sulfate results in decreased expression of S100A11 protein] (PMID 32272095)
- Erianin inhibits the reaction [Dextran Sulfate results in increased expression of S100A4 protein] (PMID 32272095)
- evodiamine inhibits the reaction [Dextran Sulfate results in decreased expression of S100A4 protein] (PMID 35362542)
- Erianin inhibits the reaction [Dextran Sulfate results in increased expression of S100A9 protein] (PMID 32272095)
- evodiamine inhibits the reaction [Dextran Sulfate results in decreased expression of S100A9 protein] (PMID 35362542)
- evodiamine inhibits the reaction [Dextran Sulfate results in increased expression of S100A9 protein] (PMID 35362542)
- Sulfasalazine inhibits the reaction [Dextran Sulfate results in increased expression of S100A9 protein] (PMID 35362542)
- [titanium dioxide co-treated with Azoxymethane co-treated with Dextran Sulfate] results in increased expression of S100G mRNA (PMID 29950665)
- [titanium dioxide co-treated with Azoxymethane co-treated with Dextran Sulfate] results in decreased expression of S1PR2 mRNA (PMID 29950665)
- [titanium dioxide co-treated with Azoxymethane co-treated with Dextran Sulfate] results in increased expression of SAA1 mRNA (PMID 29950665)
- [titanium dioxide co-treated with Azoxymethane co-treated with Dextran Sulfate] results in increased expression of SAA2 mRNA (PMID 29950665)
- Erianin inhibits the reaction [Dextran Sulfate results in decreased expression of SARNP protein] (PMID 32272095)
- Erianin inhibits the reaction [Dextran Sulfate results in decreased expression of SCAMP1 protein] (PMID 32272095)
- [titanium dioxide co-treated with Azoxymethane co-treated with Dextran Sulfate] results in decreased expression of SCGB1A1 mRNA (PMID 29950665)
- [titanium dioxide co-treated with Azoxymethane co-treated with Dextran Sulfate] results in increased expression of SCIN mRNA (PMID 29950665)
- [titanium dioxide co-treated with Azoxymethane co-treated with Dextran Sulfate] results in increased expression of SCNN1A mRNA (PMID 29950665)
- [titanium dioxide co-treated with Azoxymethane co-treated with Dextran Sulfate] results in increased expression of SCNN1B mRNA (PMID 29950665)
- [titanium dioxide co-treated with Azoxymethane co-treated with Dextran Sulfate] results in increased expression of SCT mRNA (PMID 29950665)
- [titanium dioxide co-treated with Azoxymethane co-treated with Dextran Sulfate] results in decreased expression of SDC3 mRNA (PMID 29950665)
- Erianin inhibits the reaction [Dextran Sulfate results in decreased expression of SEC62 protein] (PMID 32272095)
- [titanium dioxide co-treated with Azoxymethane co-treated with Dextran Sulfate] results in decreased expression of SELP mRNA (PMID 29950665)
- [Dextran Sulfate co-treated with bisphenol A] results in decreased expression of SERPINA1B protein (PMID 35999755)
- [Dextran Sulfate co-treated with bisphenol A] results in decreased expression of SERPINA1E protein (PMID 35999755)
- [titanium dioxide co-treated with Azoxymethane co-treated with Dextran Sulfate] results in decreased expression of SERPINE1 mRNA (PMID 29950665)
- [titanium dioxide co-treated with Azoxymethane co-treated with Dextran Sulfate] results in decreased expression of SERPING1 mRNA (PMID 29950665)
- evodiamine inhibits the reaction [Dextran Sulfate results in increased expression of SF1 protein] (PMID 35362542)
- Erianin inhibits the reaction [Dextran Sulfate results in decreased expression of SF3A2 protein] (PMID 32272095)
- evodiamine inhibits the reaction [Dextran Sulfate results in decreased expression of SGCD protein] (PMID 35362542)
- [titanium dioxide co-treated with Azoxymethane co-treated with Dextran Sulfate] results in increased expression of SGK2 mRNA (PMID 29950665)
- [titanium dioxide co-treated with Azoxymethane co-treated with Dextran Sulfate] results in increased expression of SH3GL2 mRNA (PMID 29950665)
- [titanium dioxide co-treated with Azoxymethane co-treated with Dextran Sulfate] results in decreased expression of SH3KBP1 mRNA (PMID 29950665)
- Erianin inhibits the reaction [Dextran Sulfate results in decreased expression of SHMT1 protein] (PMID 32272095)
- evodiamine inhibits the reaction [Dextran Sulfate results in increased expression of SHMT1 protein] (PMID 35362542)
- Erianin inhibits the reaction [Dextran Sulfate results in decreased expression of SIAE protein] (PMID 32272095)
- [titanium dioxide co-treated with Azoxymethane co-treated with Dextran Sulfate] results in decreased expression of SIPA1 mRNA (PMID 29950665)
- Resveratrol inhibits the reaction [Dextran Sulfate results in decreased expression of SIRT1 mRNA] (PMID 24548422)
- Resveratrol inhibits the reaction [Dextran Sulfate results in decreased expression of SIRT1 protein] (PMID 19940103)
- evodiamine inhibits the reaction [Dextran Sulfate results in decreased expression of SIRT2 protein] (PMID 35362542)
- evodiamine inhibits the reaction [Dextran Sulfate results in increased expression of SKIC3 protein] (PMID 35362542)
- [titanium dioxide co-treated with Azoxymethane co-treated with Dextran Sulfate] results in increased expression of SLC10A2 mRNA (PMID 29950665)
- [titanium dioxide co-treated with Azoxymethane co-treated with Dextran Sulfate] results in decreased expression of SLC10A6 mRNA (PMID 29950665)
